MNXR170689: 1,2-dehydroreticuline synthase

Reaction: (S)-reticuline + reduced [NADPH--hemoprotein reductase] + O2 = oxidized [NADPH--hemoprotein reductase] + 1,2-dehydroreticuline + 2 H2O
Not balanced or not checked.
EC numbers: 1.14.19.54 (1,2-dehydroreticuline synthase)

The same reaction in each source database:
- Rhea 56308: (S)-reticuline + reduced [NADPH--hemoprotein reductase] + O2 = 1,2-dehydroreticuline + oxidized [NADPH--hemoprotein reductase] + 2 H2O + H(+)
